Organism: Colwellia psychrerythraea (strain 34H / ATCC BAA-681) (Vibrio psychroerythus)

Sub-pathway: N-acetyl-alpha-D-glucosamine 1-phosphate from alpha-D-glucosamine 6-phosphate (route II)
Step 2 of 2: Bifunctional protein GlmU, gene glmU (CPS_4944), UniProt Q47UE0, EC 2.7.7.23, 2.3.1.157
  alpha-D-glucosamine 1-phosphate + acetyl-CoA = N-acetyl-alpha-D-glucosamine 1-phosphate + CoA + H(+) [RHEA:13725]
  N-acetyl-alpha-D-glucosamine 1-phosphate + UTP + H(+) = UDP-N-acetyl-alpha-D-glucosamine + diphosphate [RHEA:13509]
  Cofactors: Mg(2+)
  Location: Cytoplasm
  Function: Catalyzes the last two sequential reactions in the de novo biosynthetic pathway for UDP-N-acetylglucosamine (UDP-GlcNAc). The C-terminal domain catalyzes the transfer of acetyl group from acetyl coenzyme A to glucosamine-1-phosphate (GlcN-1-P) to produce N-acetylglucosamine-1-phosphate (GlcNAc-1-P), which is converted into UDP-GlcNAc by the transfer of uridine 5-monophosphate (from uridine 5-triphosphate), a reaction catalyzed by the N-terminal domain.
  Evidence for the pathway: by sequence model

Sub-pathway: UDP-N-acetyl-alpha-D-glucosamine from N-acetyl-alpha-D-glucosamine 1-phosphate
Step 1 of 1: Bifunctional protein GlmU, gene glmU (CPS_4944), UniProt Q47UE0, EC 2.7.7.23, 2.3.1.157
  alpha-D-glucosamine 1-phosphate + acetyl-CoA = N-acetyl-alpha-D-glucosamine 1-phosphate + CoA + H(+) [RHEA:13725]
  N-acetyl-alpha-D-glucosamine 1-phosphate + UTP + H(+) = UDP-N-acetyl-alpha-D-glucosamine + diphosphate [RHEA:13509]
  Cofactors: Mg(2+)
  Location: Cytoplasm
  Function: Catalyzes the last two sequential reactions in the de novo biosynthetic pathway for UDP-N-acetylglucosamine (UDP-GlcNAc). The C-terminal domain catalyzes the transfer of acetyl group from acetyl coenzyme A to glucosamine-1-phosphate (GlcN-1-P) to produce N-acetylglucosamine-1-phosphate (GlcNAc-1-P), which is converted into UDP-GlcNAc by the transfer of uridine 5-monophosphate (from uridine 5-triphosphate), a reaction catalyzed by the N-terminal domain.
  Evidence for the pathway: by sequence model

Pathway: UDP-N-acetyl-alpha-D-glucosamine biosynthesis (nucleotide-sugar biosynthesis) in Colwellia psychrerythraea (strain 34H / ATCC BAA-681) (Vibrio psychroerythus).
